# hsa-miR-1257

Organism: Homo sapiens
Source: miRTarBase
Content: experimentally tested microRNA to target interactions; genes are those of the organism named

Repressed targets with strong evidence (1):
- NOTCH2 (notch receptor 2): Luciferase reporter assay, Western blotting, qRT-PCR, Flow cytometry; PMID 32566582

Weak evidence from HITS-CLIP, PMID 19536157 (5):
QTMAN, MCMBP, TNPO3, CMTM4, GLUD2

Weak evidence from HITS-CLIP, PMID 23313552 (2):
FRRS1, SPAG9

Weak evidence from HITS-CLIP, PMID 23824327 (5):
ABCC12, DIO2, DCX, PPM1H, COL4A4

Weak evidence from HITS-CLIP, PMID 27418678 (2):
- ZNF268 (zinc finger protein 268)
- TNR (tenascin R)

Weak evidence from HITS-CLIP, PMID 28735896 (2):
- MET (MET proto-oncogene, receptor tyrosine kinase)
- CSNK1G1 (casein kinase 1 gamma 1)

Weak evidence from PAR-CLIP, HITS-CLIP, PMID 21572407 (1):
- ATP7A (ATPase copper transporting alpha)

Weak evidence from PAR-CLIP, PMID 20371350 (20):
- AKAP17A (A-kinase anchoring protein 17A)
- CRK (CRK proto-oncogene, adaptor protein)
- EXOSC2 (exosome component 2)
- GRPEL2 (GrpE like 2, mitochondrial)
- NDUFA12 (NADH:ubiquinone oxidoreductase subunit A12)
- NHS (NHS actin remodeling regulator)
- SERBP1 (SERPINE1 mRNA binding protein 1)
- SPRTN (SprT-like N-terminal domain)
- TFDP1 (transcription factor Dp-1)
- ZFP1 (ZFP1 zinc finger protein)
- ZNF195 (zinc finger protein 195)
- ZNF215 (zinc finger protein 215)
- ZNF286B (zinc finger protein 286B (pseudogene))
- ZNF415 (zinc finger protein 415)
- ZNF468 (zinc finger protein 468)
- ZNF487 (zinc finger protein 487)
- ZNF525 (zinc finger protein 525)
- ZNF584 (zinc finger protein 584)
- ZNF844 (zinc finger protein 844)
- ZNF846 (zinc finger protein 846)

Weak evidence from PAR-CLIP, PMID 21572407 (14):
- REEP3 (receptor accessory protein 3)
- PURB (purine rich element binding protein B)
- IPMK (inositol polyphosphate multikinase)
- KIF23 (kinesin family member 23)
- ZNF585B (zinc finger protein 585B)
- KLF13 (KLF transcription factor 13)
- VSNL1 (visinin like 1)
- AKIRIN1 (akirin 1)
- SNAP29 (synaptosome associated protein 29)
- SLC25A46 (solute carrier family 25 member 46)
- HSPA13 (heat shock protein family A (Hsp70) member 13)
- AFG2A (AAA ATPase AFG2A)
- TMED4 (transmembrane p24 trafficking protein 4)
- SESN2 (sestrin 2)

Weak evidence from PAR-CLIP, PMID 22012620 (5):
- ABCD2 (ATP binding cassette subfamily D member 2)
- EZR (ezrin)
- INSL4 (insulin like 4)
- VKORC1L1 (vitamin K epoxide reductase complex subunit 1L1)
- ZNF138 (zinc finger protein 138)

Weak evidence from PAR-CLIP, PMID 22100165 (5):
- CDC14B (cell division cycle 14B)
- ST8SIA5 (ST8 alpha-N-acetyl-neuraminide alpha-2,8-sialyltransferase 5)
- TMEM70 (transmembrane protein 70)
- HHLA2 (HHLA2 member of B7 family)
- RPN2 (ribophorin II)

Weak evidence from PAR-CLIP, PMID 23446348 (14):
- AKAP6 (A-kinase anchoring protein 6)
- CCNE2 (cyclin E2)
- CLVS2 (clavesin 2)
- DCTN5 (dynactin subunit 5)
- H2AC21 (H2A clustered histone 21)
- JMY (junction mediating and regulatory protein, p53 cofactor)
- PSMB9 (proteasome 20S subunit beta 9)
- RPS7 (ribosomal protein S7)
- RTN4RL1 (reticulon 4 receptor like 1)
- ZNF117 (zinc finger protein 117)
- ZNF121 (zinc finger protein 121)
- ZNF394 (zinc finger protein 394)
- ZNF772 (zinc finger protein 772)
- ZNF83 (zinc finger protein 83)

Weak evidence from PAR-CLIP, PMID 23592263 (32):
AGAP9, EIF1AD, DDX3X, LIX1L, PCCB, LYPLAL1, TXNRD1, CERS2, EIF4EBP2, ZFX, PSMA7, SH3PXD2A, CRCP, REL, H3-3A, POU2F1, MTFR1, POLR1F, MLEC, ATP13A4, ABHD4, PIGS, MRPS23, BAK1, SLC35F1,
ELP2, SMIM13, ERH, EIF5, FOXN3, SPART, PDP2

Weak evidence from PAR-CLIP, PMID 24398324 (2):
CCND1, SYPL1

Weak evidence from PAR-CLIP, PMID 26701625 (6):
AMOTL1, COL18A1, MAP3K2, PISD, UBE2D3, ULBP2

Weak evidence from PAR-CLIP, PMID 27292025 (1):
RUBCNL
